Organism: Arabidopsis thaliana
Source: PlantGSEA

Genes (257):
CBL6, AT1G04770, CKX6, AT2G41550, HK2, AT2G43870, AT1G72430, AT1G33055, LNG2, AT2G24280, NIMIN-3, FDM5, CPD, IAGLU, AT1G17990, UGT88A1, CYP709B3, AT1G01490, AT3G02300, EXPA6, ZIP11, APK, OPT4, AT2G44380, CID8,
AT5G53020, GT72B1, AT5G25630, AT2G42760, BEE3, AT5G18630, AT3G25570, AT3G28040, AT3G02910, AT3G06770, HCD1, IPMI1, RR10, FAO3, UGT74B1, TET10, AT4G28100, FMO GS-OX1, CLH1, TPPB, SMO1-2, AT1G34010, FMO GS-OX3, AT3G07140, AT4G15960,
GH3.9, ATMAP65-6, RMA2, AT4G34920, AT1G28680, AT5G06790, ABIL1, AT5G57760, MHK, ASIL1, 4CL1, AT1G68585, SOT18, AT2G31790, AT5G56380, AT4G19420, CLE41, RR16, RDM1, UBC5, AT1G67480, AT4G34770, AT1G66900, AT4G30320, APR1,
CYP711A1, AT1G55360, AT2G39440, SOT17, AT5G16940, AT4G30993, AT3G45800, AT4G37550, ABCB1, AT2G34150, BEH1, GH3.17, ESE3, AT2G44300, AT3G22970, AAE1, AT5G13890, GSTU27, AT4G19160, AT5G48560, AT4G02540, AT4G25150, AT1G29500, AT5G49100, PD1,
CYP79B2, AT5G26960, AT5G14430, AT3G22540, CYP721A1, AT1G62250, AT4G19670, PMI2, AT1G80180, PFK1, EXPA1, FXG1, AT1G18010, AT5G52280, NAC041, QKY, AT1G23030, AT5G58930, AT4G29890, CYP96A12, AT5G50330, ATBETAFRUCT4, CSLC04, AT2G38160, SOT16,
AT5G13090, AT5G53030, PERK14, PYL1, AT2G34620, AT1G55960, AT4G10270, AT5G44680, ATHB13, AT1G60010, bHLH093, AT3G01980, APRR2, SARK, AT4G12690, AGP16, HHP3, KCS12, AT1G12460, BEE1, AGP25, AT3G60290, CB5-C, AGL91, AT3G05230,
AT4G19530, AT2G38970, TPPD, BXL1, AT1G18680, AT3G25290, WPP1, UBA1A, AT1G56700, AT1G10050, LAG1, KAN, AT3G24040, AT1G79720, MUTE, AT3G14920, AT3G61950, AT1G14770, AT5G63480, RLP37, GTL1, ICK1, AT4G26950, LSH4, UMAMIT41,
AT5G66985, AKN2, AT4G10060, PAO4, AT3G46540, GAI, CYP83B1, UGT72E2, AT1G09250, BCE2, MEB1, AT1G72950, CSLA11, DRT100, ARAB-1, VTC5, STP7, RPA70D, AT1G66250, P1R1, AT1G27210, AT5G27950, AT5G33280, AT4G04750, PIN4,
AT3G26890, AT3G22550, AT4G13050, ABA4, AT5G62930, AT2G30460, AT3G06440, AT3G19850, AT1G11700, AT1G78110, AT4G39900, AT3G01690, CYSD2, AT2G29340, PAP15, AT3G61210, PLA-I{gamma}1, WAK2, AT1G42480, CYP710A2, SPL2, GDU4, DCF, AT1G29430, KUF1,
RKL1, DFL1, AT3G01360, SERK2, SKIP5, TBL35, AT3G47560, AT2G04690, AT5G42680, AT5G53750, AT5G19630, AT3G45710, AT5G12900, MOS2, AT3G61820, AT1G68780, AT1G21560, AT3G11290, BGAL4, AT1G78990, GT2, AT3G06470, ARL, AT5G07820, UTR3,
AT3G51950, CPK23, BLOS1, ABCG24, YSL6, AT1G77020, AT1G33780

Gene set: LEE_COLD-LATE_DN
Down-regulated (LU) Gene List-Cold Late (Table S 9 PubmedID:16214899)
Collection: Literature
